Pathway figure: Inset: A Picture of HMDB’s Warburg effect pathway (generated via PathWhiz)
Paper: Cancer Metabolomics and the Human Metabolome Database. David S. Wishart, et al. Metabolites. 2016 Mar;6(1):10. PMC4812339, F2

Caption: Inset: A Picture of HMDB’s Warburg effect pathway (generated via PathWhiz). Expanded region shows a portion of the pathway in greater detail.
